Phytoene biosynthesis in Podospora anserina (strain S / ATCC MYA-4624 / DSM 980 / FGSC 10383) (Pleurage anserina)

Class: Carotenoid biosynthesis

Sub-pathway: all-trans-phytoene from geranylgeranyl diphosphate
Step 1 of 1: Bifunctional lycopene cyclase/phytoene synthase, gene Pa_1_15240, UniProt B2ATB0, EC 5.5.1.19, 2.5.1.32
  all-trans-lycopene = gamma-carotene [RHEA:32219]
  gamma-carotene = all-trans-beta-carotene [RHEA:32239]
  2 (2E,6E,10E)-geranylgeranyl diphosphate => 15-cis-phytoene + 2 diphosphate [RHEA:34475]
  2 (2E,6E,10E)-geranylgeranyl diphosphate => (1R,2R,3R)-prephytoene diphosphate + diphosphate [RHEA:22296]
  (1R,2R,3R)-prephytoene diphosphate => 15-cis-phytoene + diphosphate [RHEA:34479]
  Location: Membrane; Multi-pass membrane protein
  Evidence for the pathway: by similarity
